SdaR regulon
Gluconacetobacter diazotrophicus PAl 5, RegPrecise 3

Biological process: Glycerate utilization
Effector: D-glycerate
Regulator family: SdaR
Regulator locus tag: Gdia_1382
Regulog: SdaR - Rhodospirillales
Regulator type: Transcription factor
Regulation mode: activator
Size: 3 genes in 2 operons
Method: comparative genomics reconstruction; positions are relative to the first gene's start codon

Regulated operons:
Operon sdaR
  Site: CTTTGTGCATCTGCACTAAA at -73 (score 6.5)
  sdaR (Gdia_1382): Glycerate utilization transcriptional regulator SdaR, SdaR family
Operon grtT-garK
  Site: TTTAGTGCAGATGCACAAAG at -128 (score 6.5)
  grtT (Gdia_1381): Predicted D-glycerate transporter, MFS family
  garK (Gdia_1380): Glycerate kinase (EC 2.7.1.31)
